Graphic summary of HIF-1Alpha-USP13-ACLY pathway
Hypoxia-induced USP13 expression drives ferroptosis resistance and tumor immune evasion in hepatocellular carcinoma through the stabilization of ACLY. Kuan Hu, et al. Cell Death Discov. 2026;12(NA). PMC12811253, F7

HIF-1α activates USP13 transcription by binding to its promoter. The elevated USP13 deubiquitinates and stabilizes ACLY by removing K48-linked ubiquitin chains. The activation of HIF-1α-USP13-ACLY pathway drives ferroptosis resistance and tumor immune evasion in hepatocellular carcinoma

Candidate Homo sapiens genes, from OCR of the figure and alias matching: ACLY, USP13, HIF1A
